MNXR157894: reaction in the MetaNetX namespace

Reaction: D glutamine (MNXM1093047) = D-glutamate (MNXM331) + NH4(+) (MNXM729302)
Not balanced or not checked.
Compounds:
- D glutamine (MNXM1093047; biggM:gln__D)
- D-glutamate (MNXM331; chebi:29986), C5H8NO4, charge -1, SMILES [NH3+][C@H](CCC(=O)[O-])C(=O)[O-]
- NH4(+) (MNXM729302; chebi:28938), H4N, charge 1, SMILES [H][N+]([H])([H])[H]

The same reaction in each source database:
- BiGG GMNA: D-Glutamate + Ammonium = D glutamine
